caspase recruitment domain-containing protein 6
KEGG ortholog K12797
Symbol: CARD6

## Pathways
- NOD-like receptor signaling pathway (map04621)

## Genes in model organisms
- Homo sapiens (human): CARD6
- Mus musculus (house mouse): Card6
- Rattus norvegicus (rat): Card6

## References
- Stehlik C et al. CARD6 is a modulator of NF-kappa B activation by Nod1- and Cardiak-mediated pathways. J Biol Chem 278:31941-9 (2003) PMID:12775719
